Relations of Homo sapiens FBLN7 in Comparative Toxicogenomics Database, through Pathway Commons
Pathway Commons computed the links between genes from records about chemicals. Many just mean that two genes share a chemical or a treatment in the cited papers.

FBLN7 has its expression controlled by NOG [PMID 27188386]; TGFB1 [PMID 30165855].
FBLN7 is affected by 17beta-estradiol [PMID 30165855]; Aflatoxin B2 alpha [PMID 30157460]; N(alpha)-methyl-L-tryptophan [PMID 31054353]; N-Nitrosopyrrolidine [PMID 32234424]; aflatoxin B1 [PMID 20106945, 22100608, 27153756]; belinostat [PMID 26272509, 27188386]; benzo[a]pyrene [PMID 27901495, 32234424]; benzo[e]pyrene [PMID 30157460]; bisphenol A [PMID 31601247]; cyclosporin A [PMID 20106945]; dorsomorphin [PMID 27188386]; entinostat [PMID 26272509, 27188386]; fulvestrant [PMID 31601247]; methapyrilene [PMID 30157460]; panobinostat [PMID 26272509, 27188386]; paracetamol [PMID 29067470]; phenylmercury acetate [PMID 26272509, 27188386]; sodium arsenite [PMID 29301061, 37682722]; trichostatin A [PMID 24935251, 26272509, 27188386]; valproic acid [PMID 25979313, 28001369]; vorinostat [PMID 27188386].